eumelanin biosynthesis (MetaCyc pathway; reactions matched in BKMS-react)

- L-dopachrome isomerase (EC 5.3.3.12) [Homo sapiens MIF, DCT; Mus musculus Mif, Dct]: L-dopachrome = 5,6-dihydroxyindole-2-carboxylate
   note: natural substrates
   ids: KEGG R03673; MetaCyc DOPACHROME-DELTA-ISOMERASE-RXN; BRENDA BR48372
-  (EC SPONTANEOUS): L-Dopachrome <=> 5,6-Dihydroxyindole + CO2
   note: spontaneous; natural substrates
   ids: KEGG R03674; MetaCyc RXN-11403
- no enzyme assigned: 5,6-dihydroxyindole + dioxygen + reduced two electron carrier = indole-5,6-quinone + H2O + oxidized electron carrier
   note: natural substrates, generic
   ids: MetaCyc RXN-11404
- no enzyme assigned: 5,6-dihydroxyindole-2-carboxylate + dioxygen + reduced two electron carrier = indole-5,6-quinone-2-carboxylate + H2O + oxidized electron carrier
   note: natural substrates, generic
   ids: MetaCyc RXN-11406
- no enzyme assigned: indole-5,6-quinone + indole-5,6-quinone-2-carboxylate + 5,6-dihydroxyindole-2-carboxylate + 5,6-dihydroxyindole = melanochrome
   note: natural substrates
   ids: MetaCyc RXN-11408
- no enzyme assigned: melanochrome = eumelanin
   note: natural substrates
   ids: MetaCyc RXN-11444
Gene names in square brackets are Swiss-Prot proteins with that EC number.